Complex: CC2D2A-CEP290 complex
Species: Homo sapiens
Database: CORUM
Functions: cilium; ciliary basal body; cilium assembly
Cell line: in vitro
Purification: two hybrid; pull down
Reference: PMID 18950740

Subunits (2):
- CEP290 (centrosomal protein 290): Centrosomal protein of 290 kDa
- CC2D2A (coiled-coil and C2 domain containing 2A): Coiled-coil and C2 domain-containing protein 2A
